Lipopolysaccharide biosynthesis in Syntrophobacter fumaroxidans (strain DSM 10017 / MPOB)

Class: Bacterial outer membrane biogenesis

Member: 2-dehydro-3-deoxyphosphooctonate aldolase, gene kdsA (Sfum_2074), UniProt A0LK05, EC 2.5.1.55
  D-arabinose 5-phosphate + phosphoenolpyruvate + H2O = 3-deoxy-alpha-D-manno-2-octulosonate-8-phosphate + phosphate [RHEA:14053]
  Location: Cytoplasm
  Evidence for the pathway: by sequence model
Member: 3-deoxy-manno-octulosonate cytidylyltransferase, gene kdsB (Sfum_0010), UniProt A0LE62, EC 2.7.7.38
  3-deoxy-alpha-D-manno-oct-2-ulosonate + CTP = CMP-3-deoxy-beta-D-manno-octulosonate + diphosphate [RHEA:23448]
  Location: Cytoplasm
  Function: Activates KDO (a required 8-carbon sugar) for incorporation into bacterial lipopolysaccharide in Gram-negative bacteria.
  Evidence for the pathway: by sequence model
